Caption: SIRT1/6 plays a role in maintaining homeostasis in the gut, which helps to resist the development of obesity and osteoporosis. Intestinal flora regulates secondary bile acid metabolism and directly alters SIRT1 and FXR expression. When the intestinal flora is unbalanced, the expression of FXR signal is decreased, which affects the synthesis of bile acids and fat metabolism, leading to fat accumulation. Changes in Intestinal flora induced by resveratrol can induce WAT “browning”. Intestinal flora increases the level of TUG1 and regulates the expression of SIRT1 in a Mir-138-dependent manner to regulate osteogenic ability and maintain the number of osteoblasts. The expression of TNF-α in healthy intestinal flora is decreased, accompanied by a decrease in the number of osteoclasts and an increase in bone quality. When SIRT6 is overexpressed, it also inhibits TNF-α, inhibits NF-κB, and decreases osteoclasts. The imbalance of intestinal flora can cause the increase of circulating TMAO and oxidative stress, inhibit the expression of SIRT6, and promote the generation of osteoclasts and inhibit the generation of osteoblasts by activating the NF-κB signaling pathway, leading to osteoporosis. Abbreviation: FXR, farnesoid X receptor; HNF-1α, Hepatocyte Nuclear Factor 1α; TUG1, taurineupregulated gene 1; TMAO, trimethylamine N-oxide; TNF-α, Tumour Necrosis factor-Alpha (https://gdp.renlab.cn/#/ )
Paper: Role of sirtuins in obesity and osteoporosis: molecular mechanisms and therapeutic targets. Yikuan Du, et al. Cell Commun Signal. 2025;23(NA). PMC11724515, F7
Pathway figure: SIRT1/6 plays a role in maintaining homeostasis in the gut, which helps to resist the development of obesity and osteoporosis
